Pathway figure: Glia unglued: How signals from the extracellular matrix regulate the development of myelinating glia
Paper: Glia unglued: How signals from the extracellular matrix regulate the development of myelinating glia. Holly Colognato, et al. Dev Neurobiol. ;71(11):924-955. PMC5679221, F2
Possible Homo sapiens genes, matched automatically to the figure's text: FYN, GRB2, IGF1, ILK, RAC1, CDC42, MTOR

Caption: Central nervous system (CNS) laminins influence multiple steps during oligodendroglial development, including differentiation and myelin wrapping. In many instances, laminins act by amplifying or modulating signaling downstream of receptor tyrosine kinases. For instance, the laminin receptor integrin α6β1 enhances the activation of Fyn, FAK, and ILK, which, together with inputs from receptor tyrosine kinases downstream of growth factors such as IGF-1 and neuregulin, can sustain, or amplify, the PI3K/Akt/mTOR pathway, a central pathway for myelin wrapping. The fidelity of CNS myelin wrapping is enhanced by Rac1 and cdc42, although it remains unclear if these small Rho GTPases act downstream of integrins in this context. The Ras/MAPK pathway regulates oligodendroglial differentiation, and here laminin can help promote Ras/MAPK activation by enhancing receptor tyrosine kinases that respond to IGF-1 (in the case of dystroglycan) or to neuregulin and other growth factors (in the case of α6β1 integrin).
